# DR1 (down-regulator of transcription 1)

Organism: Homo sapiens
Source: TRRUST v2
Content: regulatory links found by sentence-based text mining and checked by hand

Activated targets (2):
- NR1I2 (nuclear receptor subfamily 1 group I member 2): PMID 18305375
- PTGS2 (prostaglandin-endoperoxide synthase 2): PMID 11840453

Repressed targets (1):
- TBP (TATA-box binding protein): PMID 16858867, 8670811

Targets, direction not stated (1):
- NR2C2 (nuclear receptor subfamily 2 group C member 2): PMID 21126370
